Sumo1: innate immunity interactions
Curated in InnateDB. Organism: Mus musculus.

Complex of 3 interactors (physical association). anti tag coimmunoprecipitation, kidney cell line, PMID 12387893
Complex of 4 interactors (sumoylation reaction; PELI1 as enzyme target, SAE1 as enzyme, UBA2 as enzyme, Sumo1 as enzyme). enzymatic study, PMID 21120624
Sumo1 interacts with Irf3 (physical association). anti tag coimmunoprecipitation, kidney cell line, PMID 18635538
Sumo1 interacts with Irf7 (physical association). anti tag coimmunoprecipitation, kidney cell line, PMID 18635538
Sumo1 interacts with Maf (physical association). anti bait coimmunoprecipitation, T cell, PMID 19553542
Sumo1 physically interacts with Pias3 (physical interaction). anti tag coimmunoprecipitation, PMID 12387893